MNXR118029: N-alkylglycine oxidase

Reaction: an alkylamine + glyoxylate + H2O2 = an N-alkylglycine + O2 + H2O
Not balanced or not checked.
Compounds:
- an alkylamine (MNXM1363614; metacycM:Alkylamines), CH5N*, charge 1, SMILES [*]C[NH3+]
- glyoxylate (MNXM69; chebi:36655), C2HO3, charge -1, SMILES O=CC(=O)[O-]
- H2O2 (MNXM732620; chebi:16240), H2O2, charge 0, SMILES [H]OO[H]
- an N-alkylglycine (MNXM728581; metacycM:N-Alkylglycine), C2H3NO2*, charge -1, SMILES [*]NCC(=O)[O-]
- O2 (MNXM735438; chebi:15379), O2, charge 0, SMILES O=O
- H2O (WATER; mnx:WATER), H2O, charge 0, SMILES [H]O[H]
EC numbers: 1.5.3.20 (N-alkylglycine oxidase)

The same reaction in each source database:
- MetaCyc RXN-13339: an N-alkylglycine + H2O + dioxygen => an alkylamine + glyoxylate + hydrogen peroxide
